Pathway: alpha-ribazole biosynthesis
Organism: Pseudomonas putida (strain ATCC 47054 / DSM 6125 / CFBP 8728 / NCIMB 11950 / KT2440)

Class: Nucleoside biosynthesis

Sub-pathway: alpha-ribazole from 5,6-dimethylbenzimidazole
Step 1 of 2: Nicotinate-nucleotide--dimethylbenzimidazole phosphoribosyltransferase, gene cobT (PP_1679), UniProt Q88M95, EC 2.4.2.21
  5,6-dimethylbenzimidazole + nicotinate beta-D-ribonucleotide = alpha-ribazole 5'-phosphate + nicotinate + H(+) [RHEA:11196]
  Function: Catalyzes the synthesis of alpha-ribazole-5'-phosphate from nicotinate mononucleotide (NAMN) and 5,6-dimethylbenzimidazole (DMB).
  Evidence for the pathway: by sequence model
